Plasmodium falciparum phenylalanyl-tRNA synthetase alpha subunit
Class: protein
Family: Aminoacyl-tRNA synthetases

Ligands:
- BRD3444 (inhibitor, inhibition, selective; pIC50 7.3; plasmodium falciparum; PMID 27602946)
- BRD7929 (inhibitor, inhibition; pIC50 7.6; plasmodium falciparum; PMID 27602946)
- BRD3444 (pEC50 6.2; plasmodium falciparum 3d7; PMID 27602946)
- BRD3444 (pEC50 6.8; plasmodium berghei; Luciferase bioluminescence assay to measure parasite invasion into HepG2 liver cells; PMID 27602946)
- BRD3444 (pEC50 8.1; plasmodium falciparum dd2; SYBR Green I assay; PMID 27602946)
- BRD7929 (pEC50 6.8; plasmodium berghei; Luciferase bioluminescence assay to measure parasite invasion into HepG2 liver cells; PMID 27602946)
- BRD7929 (pEC50 8.1; plasmodium falciparum dd2; SYBR Green I assay; PMID 27602946)
- BRD7929 (pEC50 6.8; plasmodium falciparum 3d7; PMID 27602946)